One subsystem of Genome-scale metabolic model of Staphylococcus epidermidis ATCC 12228 (BioModels MODEL2012220002), a genome-scale metabolic model of Staphylococcus epidermidis ATCC 12228: 22 reactions and 19 genes.

1. Adenylate kinase, EC 2.7.4.3
   AMP + ATP <=> 2 ADP  (cytosol)
   Genes: NP_765357.1

2. Adenylate kinase (d form)
   DAMP + DATP <=> 2 DADP  (cytosol)
   Genes: NP_765357.1

3. Alkaline phosphatase  Dihydroneopterin, EC 3.1.3.1
   2-Amino-4-hydroxy-6-(erythro-1,2,3-trihydroxypropyl)dihydropteridine triphosphate + 3 H2O => Dihydroneopterin + 2 H+ + 3 Phosphate  (cytosol)
   Genes: NP_765752.1

4. Alkaline phosphatase, EC 3.1.3.-, 3.1.3.1, 3.1.3.2
   Dihydroxyacetone phosphate + H2O => Dihydroxyacetone + Phosphate  (cytosol)
   Genes: NP_765752.1

5. Alanyl aminopeptidase (cys-gly), EC 3.4.11.1, 3.4.11.2, 3.4.11.23, 3.4.13.-, 3.4.13.18
   Cys-Gly + H2O => L-Cysteine + Glycine  (cytosol)
   Genes: NP_764191.1 or NP_764748.1 or NP_764860.1

6. Cysteine desulfurase
   L-Cysteine => L-Alanine + Sulfur  (cytosol)
   Genes: NP_764860.1

7. ISC Cysteine desulfuration
   L-Cysteine + IscS sulfur acceptor protein => L-Alanine + IscS with bound sulfur  (cytosol)
   Genes: NP_764860.1

8. ISC [2Fe-2S] regeneration
   [2Fe-1S] desulfurated iron-sulfur cluster + IscS with bound sulfur + IscU scaffold protein => IscS sulfur acceptor protein + IscU with bound [2Fe-2S] cluster  (cytosol)
   Genes: NP_764860.1 or (NP_764164.1 and NP_764860.1)

9. ISC [2Fe-2S] Synthesis II
   FADH2 + 2 Fe2+ + 2 IscS with bound sulfur + IscU with bound [2Fe-2S] cluster => FAD + 4 H+ + 2 IscS sulfur acceptor protein + IscU with two bound [2Fe-2S] clusters  (cytosol)
   Genes: NP_764860.1 or (NP_764164.1 and NP_764860.1)

10. ISC [4Fe-4S] Reduction
   FADH2 + IscU with two bound [2Fe-2S] clusters => FAD + IscU with bound [4Fe-4S] cluster  (cytosol)
   Genes: NP_764164.1 or NP_764860.1

11. ISC [4Fe-4S] Transfer
   IscU with bound [4Fe-4S] cluster => [4Fe-4S] iron-sulfur cluster + IscU scaffold protein  (cytosol)
   Genes: NP_764860.1 or (NP_764164.1 and NP_764189.1)

12. ISC [2Fe-2S] Transfer
   IscU with bound [2Fe-2S] cluster => [2Fe-2S] iron-sulfur cluster + IscU scaffold protein  (cytosol)
   Genes: NP_764860.1 or (NP_764164.1 and NP_764189.1)

13. MoaD sulfuration (nadh, assumed)
   IscS with bound sulfur + MoaD Protein with bound AMP + NADH => AMP + IscS sulfur acceptor protein + MoaD Protein with thiocarboxylate + NAD+  (cytosol)
   Genes: NP_764860.1

14. Thiazole phosphate synthesis
   ATP + Dehydroglycine + 1-deoxy-D-xylulose 5-phosphate + IscS with bound sulfur + NADPH => 4-Methyl-5-(2-phosphoethyl)-thiazole + AMP + CO2 + 2 H2O + IscS sulfur acceptor protein + NADP+ + Diphosphate  (cytosol)
   Genes: NP_764860.1 or (NP_764860.1 and NP_764865.1) or (NP_764860.1 and NP_765404.1) or (NP_764860.1 and NP_765614.1) or (NP_764860.1 and NP_765404.1 and NP_765614.1)

15. Thiamine-phosphate diphosphorylase, EC 2.5.1.3
   2-Methyl-4-amino-5-hydroxymethylpyrimidine diphosphate + 4-Methyl-5-(2-phosphoethyl)-thiazole => Diphosphate + Thiamin monophosphate  (cytosol)
   Genes: NP_765245.1 or NP_765612.1

16. Glycine oxidase, EC 1.4.3.19, 1.4.3.3
   Glycine + H2O + O2 => Glyoxylate + Hydrogen peroxide + Ammonium  (cytosol)
   Genes: NP_765613.1

17. D amino acid oxidase, EC 1.4.3.19, 1.4.3.3
   D-Alanine + H2O + O2 => Hydrogen peroxide + Ammonium + Pyruvate  (cytosol)
   Genes: NP_765613.1

18. Molybdopterin synthase sulfurylase
   ATP + H+ + MoaD Protein with carboxylate => MoaD Protein with bound AMP + Diphosphate  (cytosol)
   Genes: NP_764865.1 or NP_765616.1

19. Phosphomethylpyrimidine kinase, EC 2.7.4.7
   4-Amino-2-methyl-5-phosphomethylpyrimidine + ATP + H+ => 2-Methyl-4-amino-5-hydroxymethylpyrimidine diphosphate + ADP  (cytosol)
   Genes: NP_763904.1 or NP_765247.1

20. Thiaminase, EC 3.5.99.2
   H2O + Thiamin => 4-Amino-5-hydroxymethyl-2-methylpyrimidine + 4-Methyl-5-(2-hydroxyethyl)-thiazole  (cytosol)
   Genes: NP_765248.1

21. Hydroxyethylthiazole kinase, EC 2.7.1.50
   4-Methyl-5-(2-hydroxyethyl)-thiazole + ATP => 4-Methyl-5-(2-phosphoethyl)-thiazole + ADP + H+  (cytosol)
   Genes: NP_765246.1

22. Tyrosine lyase, EC 4.1.99.19
   S-Adenosyl-L-methionine + NADPH + L-Tyrosine => P-Cresol + 5'-Deoxyadenosine + Dehydroglycine + L-Methionine + NADP+  (cytosol)
   Genes: NP_765615.1

Genes: NP_765357.1, NP_765752.1, NP_764191.1, NP_764748.1, NP_764860.1, NP_765613.1, NP_765246.1, NP_764164.1, NP_764189.1, NP_764865.1, NP_765616.1, NP_763904.1, NP_765247.1, NP_765404.1, NP_765614.1, NP_765248.1, NP_765245.1, NP_765612.1, NP_765615.1

Subsystem: sep00730